Organism: Homo sapiens
Source: UbiBrowser, known E3 ligase substrates

Substrates (1):
- TP53 (tumor protein p53): PMID 19509332

E3 family: F-box
E3 ubiquitin ligase: FBXO42 (F-box protein 42)
